Relations of Homo sapiens TM9SF4 in Comparative Toxicogenomics Database, through Pathway Commons
Gene-to-gene relations here were derived automatically, often by joining two papers through a shared chemical. They need not mean that one gene acts on the other.

TM9SF4 has its expression controlled by INS [PMID 28628672].
TM9SF4 is affected by 3-isobutyl-1-methyl-7H-xanthine [PMID 28628672]; CGP 52608 [PMID 28238834]; Selenium [PMID 19244175]; all-trans-retinoic acid [PMID 15498508]; benzo[a]pyrene [PMID 27901495]; bisphenol F [PMID 28628672, 31601247]; dexamethasone [PMID 28628672]; doxorubicin [PMID 29803840]; fulvestrant [PMID 31601247]; indometacin [PMID 28628672]; ivermectin [PMID 32959892]; tamibarotene [PMID 15498508]; temozolomide [PMID 31758290]; valproic acid [PMID 25979313].
TM9SF4 is in a complex with RORA.